# References for The Bedaquiline (BDQ) Family (TC 2.B.42)

Hards, K., D.G.G. McMillan, L.A. Schurig-Briccio, R.B. Gennis, H. Lill, D. Bald, and G.M. Cook. (2018). Ionophoric effects of the antitubercular drug bedaquiline. Proc. Natl. Acad. Sci. USA 115: 7326-7331.